Apoptosis_VS_SSA_AN (SBML model, repository JianBro2020/Wellcome-Computational-Systems-Biology-2025)

Created by CaSQ 1.3.3


Species
- FAS/FASL_complex: symbol csa2; levels 0-1; fixed
- BIM/BAD/PUMA_complex: symbol csa3; levels 0-1
- Apoptosome_complex: symbol csa5; levels 0-1
- TNFA/TNFR1_complex: symbol csa1; levels 0-1; fixed
- BCL2/BCL-XL/MCL1_complex: symbol csa4; levels 0-1
- TRADD/FADD_complex: symbol csa6; levels 0-1
- FADD: symbol sa9; levels 0-1
- CASP8: symbol sa13; levels 0-1
- CASP3: symbol sa15; levels 0-1
- CASP9: symbol sa18; levels 0-1
- BID: symbol sa22; levels 0-1
- Cytochrome C: symbol sa25; levels 0-1
- APAF1: symbol sa27; levels 0-1; fixed
- AKT: symbol sa28; levels 0-1
- BAX: symbol sa30; levels 0-1
- CASP7: symbol sa39; levels 0-1
- Apoptosis_phenotype: symbol sa41; levels 0-1
- SARS M: symbol sa42; levels 0-1; fixed
- SARS E,7a: symbol sa43; levels 0-1; fixed
- TRADD: symbol sa44; levels 0-1; fixed
- Pro-casp9: symbol sa47; levels 0-1; fixed
- SARS 3a: symbol sa48; levels 0-1; fixed
- MAPK14: symbol sa49; levels 0-1

Logical rules
- BIM/BAD/PUMA_complex: level 1 if csa4 = 0; otherwise 0
   inputs: BCL2/BCL-XL/MCL1_complex (inhibits)
- Apoptosome_complex: level 1 if sa27 = 1 and sa25 = 1 and sa47 = 1 and sa28 = 0; otherwise 0
   inputs: APAF1 (activates), Cytochrome C (activates), Pro-casp9 (activates), AKT (inhibits)
- BCL2/BCL-XL/MCL1_complex: level 1 if sa43 = 0; otherwise 0
   inputs: SARS E,7a (inhibits)
- TRADD/FADD_complex: level 1 if sa44 = 1 and sa9 = 1 and csa1 = 1; otherwise 0
   inputs: TRADD (activates), FADD (activates), TNFA/TNFR1_complex (activates)
- FADD: level 1 if sa9 = 1 and csa2 = 1; otherwise 0
   inputs: FADD (activates), FAS/FASL_complex (activates)
- CASP8: level 1 if (csa6 = 1 or sa9 = 1) and sa13 = 1; otherwise 0
   inputs: CASP8 (activates), TRADD/FADD_complex (activates), FADD (activates)
- CASP3: level 1 if (sa13 = 1 or sa18 = 1) and sa15 = 1; otherwise 0
   inputs: CASP3 (activates), CASP8 (activates), CASP9 (activates)
- CASP9: level 1 if sa18 = 1 and csa5 = 1 and sa28 = 0; otherwise 0
   inputs: CASP9 (activates), Apoptosome_complex (activates), AKT (inhibits)
- BID: level 1 if sa22 = 1 and sa13 = 1; otherwise 0
   inputs: BID (activates), CASP8 (activates)
- Cytochrome C: level 1 if sa49 = 1; otherwise 0
   inputs: MAPK14 (activates)
   PMID 31226023
- AKT: level 1 if sa28 = 1 and sa42 = 0; otherwise 0
   inputs: AKT (activates), SARS M (inhibits)
   PMID 31226023
- BAX: level 1 if (csa3 = 1 or sa22 = 1) and sa30 = 1 and csa4 = 0; otherwise 0
   inputs: BAX (activates), BIM/BAD/PUMA_complex (activates), BCL2/BCL-XL/MCL1_complex (inhibits), BID (activates)
   PMID 31226023
- CASP7: level 1 if (sa18 = 1 or sa13 = 1) and sa39 = 1; otherwise 0
   inputs: CASP7 (activates), CASP9 (activates), CASP8 (activates)
- Apoptosis_phenotype: level 1 if sa39 = 1 or csa5 = 1; otherwise 0
   inputs: CASP7 (activates), Apoptosome_complex (activates)
- MAPK14: level 1 if sa49 = 1 and sa48 = 1; otherwise 0
   inputs: MAPK14 (activates), SARS 3a (activates)
   PMID 31226023